EC 1.1.3.7: aryl-alcohol oxidase (BRENDA) (part 1 of 5)
Reaction: an aromatic primary alcohol + O2 = an aromatic aldehyde + H2O2
Class: Oxidoreductases > Acting on the CH-OH group of donors > With oxygen as acceptor
Synonyms: AAO, AAO2, AAOx, alcohol: O2 oxidoreductase, AOX, arom. alcohol oxidase, aryl alcohol oxidase, arylalcohol oxidase, CpSAO, CtSAO, GaoB, GLRG_02805, GMC oxidoreductase-like protein, HMFO, More, MtGloA, MYCTH_2299749, oxidase, aryl alcohol, salicyl alcohol oxidase, um04044, VAO, veratryl alcohol oxidase
KEGG pathways: Aminobenzoate degradation; Microbial metabolism in diverse environments
MetaCyc pathways: 4-nitrotoluene degradation I; 5-hydroxymethylfurfural degradation

Muheim, A.; Leisola, M.S.A.; Schoemaker, H.E. Aryl-alcohol oxidase and lignin peroxidase from the white-rot fungus Bjerkandera adusta (1990), J. Biotechnol., 13, 159-167.
Organisms: Bjerkandera adusta, no activity in Phanerochaete chrysosporium
Substrates and products: 3,4-dimethoxybenzyl alcohol + O2 -> veratryl aldehyde + H2O2 (i.e. veratryl alcohol) [Bjerkandera adusta]; no activity with 3,4-dimethoxyphenyl acetic acid and 1-(3,4-dimethoxyphenyl)-2-phenylethanol [Bjerkandera adusta]
pH optimum: 5.7 [Bjerkandera adusta]

Guillen, F.; Martinez, A.T.; Martinez, M.J. Production of hydrogen peroxide by aryl-alcohol oxidase from the ligninolytic fungus Pleurotus eryhgii (1990), Appl. Microbiol. Biotechnol., 32, 465-469.
Organisms: Pleurotus eryngii
Substrates and products: 3,4-dimethoxybenzyl alcohol + O2 -> veratryl aldehyde + H2O2 (i.e. veratryl alcohol); anisyl alcohol + O2 -> anisaldehyde + H2O2; benzyl alcohol + O2 -> benzaldehyde + H2O2; no activity with aliphatic and secondary aromatic alcohols
Inhibitors (-): Ag+ (0.5 mM, 38% inhibition); NaN3 (10 mM, 19% inhibition); Pb2+ (0.5 mM, 63% inhibition)
KM: 1.2 mM for 3,4-dimethoxybenzyl alcohol
Source tissue: mycelium
pH optimum: 6-6.5
pH range: 3-9 (about 40% of maximal activity at pH 3.0 and pH 9.0)
Temperature optimum: 45-50 °C
Temperature range: 20-60 °C (20°C: about 55% of maximal activity, 60°C: about 50% of maximal activity)
pH stability: 4-9 (24 h, stable)
Thermal stability: 50 °C (30 min, stable up to); 60 °C (30 min, 50% loss of activity); 70 °C (10 min, complete inactivation)

Muheim, A.; Waldner, R.; Leisola, M.S.A.; Fiechter, A. An extracellular aryl-alcohol oxidase from the white-rot fungus Bjerkandera adusta (1990), Enzyme Microb. Technol., 12, 204-209.
Organisms: Bjerkandera adusta
Substrates and products: 3,4-dimethoxybenzyl alcohol + O2 -> veratryl aldehyde + H2O2 (7.6% of the activity with anisyl alcohol); 3,4-dimethoxybenzyl alcohol + O2 -> veratryl aldehyde + H2O2 (i.e. veratryl alcohol); 4-hydroxy-3-methoxybenzyl alcohol + O2 -> 4-hydroxy-3-methoxybenzaldehyde + H2O2 (15% of the activity with anisyl alcohol); 4-hydroxybenzyl alcohol + O2 -> 4-hydroxybenzyl aldehyde + H2O2 (7.6% of the activity with anisyl alcohol); anisyl alcohol + O2 -> anisaldehyde + H2O2; benzyl alcohol + O2 -> benzaldehyde + H2O2 (5.0% of the activity with anisyl alcohol)
Cofactors: FAD (contains 0.76 mol of FAD per mol of enzyme)
KM: 0.24 mM for anisyl alcohol; 1.5 mM for 3,4-dimethoxybenzyl alcohol
Specific activity: 210 µmol/min/mg
Localisation: extracellular
pH optimum: 5.7
Thermal stability: 35 °C (30 min, stable); 50 °C (30 min, complete inactivation)
Storage: 4°C or -18°C, pH 5.7, stable for several weeks

Waldner, R.; Leisola, M.S.A.; Fiechter, A. Comparison of ligninolytic activities of selected white-rot fungi (1988), Appl. Microbiol. Biotechnol., 29, 400-407.
Organisms: Bjerkandera adusta, Phanerodontia chrysosporium, Pleurotus ostreatus, Rigidoporus microporus, Trametes versicolor
Natural substrates and products: ligninolytic activity [Trametes versicolor, Pleurotus ostreatus, Phanerodontia chrysosporium, Bjerkandera adusta, Rigidoporus microporus]

Bourbonnais, R.; Paice, M.G. Veratryl alcohol oxidases from the lignin-degrading basidiomycete Pleurotus sajor-caju (1988), Biochem. J., 255, 445-450.
Organisms: Lentinus sajor-caju
Natural substrates and products: production of H2O2 during oxidation of lignin fragments
Substrates and products: 2,4-dimethoxybenzyl alcohol + O2 -> 2,4-dimethoxybenzyl aldehyde + H2O2 (50% of the activity with 3,4-dimethoxybenzyl alcohol, VAO I. 75% of the activity with 3,4-dimethoxybenzyl alcohol, VAO II); 3,4-dimethoxybenzyl alcohol + O2 -> veratryl aldehyde + H2O2 (i.e. veratryl alcohol); 3,5-dimethoxybenzyl alcohol + O2 -> 3,5-dimethoxy benzaldehyde + H2O2 (7% of the activity with 3,4-dimethoxybenzyl alcohol, VAO I. 8% of the activity with 3,4-dimethoxybenzyl alcohol, VAO II); 3-hydroxy-4-methoxybenzyl alcohol + O2 -> 3-hydroxy-4-methoxybenzaldehyde + H2O2 (62% of the activity with 3,4-dimethoxybenzyl alcohol, VAO I. 71% of the activity with 3,4-dimethoxybenzyl alcohol, VAO II); 3-methoxybenzyl alcohol + O2 -> 3-methoxybenzaldehyde + H2O2 (19% of the activity with 3,4-dimethoxybenzyl alcohol, VAO I. 16% of the activity with 3,4-dimethoxybenzyl alcohol, VAO II); 3-phenoxybenzyl alcohol + O2 -> 3-phenoxybenzaldehyde + H2O2 (35% of the activity with 3,4-dimethoxybenzyl alcohol, VAO I. 18% of the activity with 3,4-dimethoxybenzyl alcohol, VAO II); 4-methoxybenzyl alcohol + O2 -> 4-methoxybenzaldehyde + H2O2 (200% of the activity with 3,4-dimethoxybenzyl alcohol, VAO I. 266% of the activity with 3,4-dimethoxybenzyl alcohol, VAO II); benzyl alcohol + O2 -> benzaldehyde + H2O2 (30% of the activity with 3,4-dimethoxybenzyl alcohol, VAO I. 25% of the activity with 3,4-dimethoxybenzyl alcohol, VAO II); cinnamyl alcohol + O2 -> cinnamic aldehyde + H2O2 (oxidation at the gamma position, 77% of the activity with 3,4-dimethoxybenzyl alcohol, VAO I. 55% of the activity with 3,4-dimethoxybenzyl alcohol, VAO II)
Cofactors: flavin (prosthetic group)
KM: 0.41 mM for 3,4-dimethoxybenzyl alcohol (enzyme form VAO I); 0.46 mM for 3,4-dimethoxybenzyl alcohol (enzyme form VAO II)
kcat: 64.3 s-1 for 3,4-dimethoxybenzyl alcohol (enzyme form VAO II); 82.2 s-1 for 3,4-dimethoxybenzyl alcohol (enzyme form VAO I)
Specific activity: 30.7 µmol/min/mg
Source tissue: culture medium
Post-translational modification: glycoprotein
Subunits: x * 71000, SDS-PAGE
Molecular weight: 71000 Da (x * 71000, SDS-PAGE)
pH optimum: 5
pH range: 3.5-8 (pH 3.5: about 70% of maximal activity, pH 8.0: about 65% of maximal activity)
Purification: 2 enzyme forms: VAO I and VAO II

Farmer, V.C.; Henderson, M.E.K.; Russell, J.D. Aromatic-alcohol-oxidase activity in the growth medium of Polystictus versicolor (1960), Biochem. J., 74, 257-262.
Organisms: Trametes versicolor
Protein: i.e. Polystictus versicolor
Substrates and products: 3,4-dimethoxybenzyl alcohol + O2 -> 3,4-dimethoxybenzaldehyde + H2O2 (5.6% of the activity with 4-methoxybenzyl alcohol); 3-methoxybenzyl alcohol + O2 -> 3-methoxybenzaldehyde + H2O2 (32% of the activity with 4-methoxybenzyl alcohol); 4-hydroxy-3-methoxybenzyl alcohol + O2 -> 4-hydroxy-3-methoxybenzaldehyde + H2O2 (12% of the activity with 4-methoxybenzyl alcohol); 4-methoxybenzyl alcohol + O2 -> 4-methoxybenzaldehyde + H2O2; benzyl alcohol + O2 -> benzaldehyde + H2O2 (3.6% of the activity with 4-methoxybenzyl alcohol); beta-naphthylcarbinol + O2 -> beta-naphthaldehyde + H2O2 (114% of the activity with 4-methoxybenzyl alcohol)
Inhibitors (-): p-methoxybenzyl alcohol (substrate inhibition at high concentrations)
KM: 1.3 mM for 4-methoxybenzyl alcohol
pH optimum: 6-6.5
pH range: 5.3-7.3 (pH 5.3: about 90% of maximal activity, pH 7.3: 35% of maximal activity)
Thermal stability: 45 °C (5 min, stable); 55 °C (5 min, complete inactivation)

Mann, V.; Large, A.; Khan, S.; Malik, Z.; Connock, M.J. Aromatic alcohol oxidase: a new membrane-bound H2O2-generating enzyme in alimentary tiddues of the slug Arion ater (1989), J. Exp. Zool., 251, 265-274.
Organisms: Arion ater
Substrates and products: 1-naphthalene methanol + O2 -> alpha-naphthaldehyde + H2O2 (27% of the activity with cinnamyl alcohol); 3,4-dimethoxybenzyl alcohol + O2 -> veratryl aldehyde + H2O2 (31% of the activity with cinnamyl alcohol); 3,4-dimethoxybenzyl alcohol + O2 -> veratryl aldehyde + H2O2 (i.e. veratryl alcohol); 3-methoxybenzyl alcohol + O2 -> 3-methoxybenzaldehyde + H2O2 (60% of the activity with cinnamyl alcohol); 4-methoxybenzyl alcohol + O2 -> 4-methoxybenzaldehyde + H2O2 (63% of the activity with cinnamyl alcohol); benzyl alcohol + O2 -> benzaldehyde + H2O2 (26% of the activity with cinnamyl alcohol); beta-naphthylcarbinol + O2 -> beta-naphthaldehyde + H2O2 (80% of the activity with cinnamyl alcohol); cinnamyl alcohol + O2 -> cinnamic aldehyde + H2O2; coniferyl alcohol + O2 -> coniferyl aldehyde + H2O2 (13% of the activity with cinnamyl alcohol); cyclohexyl alcohol + O2 -> cyclohexyl aldehyde + H2O2 (12% of the activity with cinnamyl alcohol)
Localisation: membrane

Marzullo, L.; Cannio, R.; Giardina, P.; Santini, M.T.; Sannia, G. Veratryl alcohol oxidase from Pleurotus ostreatus participates in lignin biodegradation and prevents polymerization of laccase-oxidized substrates (1995), J. Biol. Chem., 270, 3823-3827.
Organisms: Pleurotus ostreatus
Natural substrates and products: the enzyme participates in lignin biodegradation and prevents polymerization of laccase-oxidized substrates

Varela, E.; Martinez, A.T.; Martinez, M.J. Molecular cloning of aryl-alcohol oxidase from the fungus Pleurotus eryngii, an enzyme involved in lignin degradation (1999), Biochem. J., 341, 113-117.
Organisms: Pleurotus eryngii
Natural substrates and products: the enzyme is involved in lignin degradation
Cofactors: FAD
Localisation: extracellular
Subunits: x * 71200, SDS-PAGE
Molecular weight: 71200 Da (x * 71200, SDS-PAGE)

Varela, E.; Guillen, F.; Martinez, A.T.; Martinez, M.J. Expression of Pleurotus eryngii aryl-alcohol oxidase in Aspergillus nidulans: purification and characterization of the recombinant enzyme (2001), Biochim. Biophys. Acta, 1546, 107-113.
Organisms: Pleurotus eryngii
Natural substrates and products: the enzyme is involved in lignin degradation
Substrates and products: 4-anisyl alcohol + O2 <=> 4-anisaldehyde + H2O2; 4-methoxybenzyl alcohol + O2 -> 4-methoxybenzaldehyde + H2O2; benzyl alcohol + O2 -> benzaldehyde + H2O2; m-anisyl alcohol + O2 -> m-anisaldehyde + H2O2
KM: 0.03 mM for p-anisyl alcohol (recombinant enzyme); 0.04 mM for 4-anisyl alcohol; 0.22 mM for m-anisyl alcohol; 0.3 mM for m-anisyl alcohol (recombinant enzyme); 0.41 mM for 3,4-dimethoxybenzyl alcohol; 0.56 mM for 3,4-dimethoxybenzyl alcohol (recombinant enzyme); 0.63 mM for benzyl alcohol (recombinant enzyme); 0.85 mM for benzyl alcohol
Localisation: extracellular
Post-translational modification: glycoprotein (contains 14% N-linked carbohydrate)
Subunits: monomer (1 * 72500, SDS-PAGE)
Molecular weight: 70000 Da (gel filtration); 72500 Da (1 * 72500, SDS-PAGE)
Cloning: expression in Aspergillus nidulans, activity of the recombinant enzyme in Aspergillus nidulans culture is much higher than in extracellular fluid of Pleurotus eryngii
Purification: recombinant enzyme

Varela, E.; Bockle, B.; Romero, A.; Martinez, A.T.; Martinez, M.J. Biochemical characterization, cDNA cloning and protein crystallization of aryl-alcohol oxidase from Pleurotus pulmonarius (2000), Biochim. Biophys. Acta, 1476, 129-138.
Organisms: Pleurotus pulmonarius
Natural substrates and products: the enzyme is involved in lignin degradation
Substrates and products: 3,4-dimethoxybenzyl alcohol + O2 -> veratryl aldehyde + H2O2 (i.e. veratryl alcohol); 4-anisyl alcohol + O2 <=> 4-anisaldehyde + H2O2; 4-methoxybenzyl alcohol + O2 -> 4-methoxybenzaldehyde + H2O2; m-anisyl alcohol + O2 -> m-anisaldehyde + H2O2
KM: 0.03 mM for 4-anisyl alcohol; 0.22 mM for m-anisyl alcohol; 0.39 mM for 3,4-dimethoxybenzyl alcohol
kcat: 8.27 s-1 for m-anisyl alcohol; 30 s-1 for 3,4-dimethoxybenzyl alcohol; 48.5 s-1 for p-anisyl alcohol
Specific activity: 121.1 µmol/min/mg
Localisation: extracellular
Source tissue: mycelium
Post-translational modification: glycoprotein (contains 14% N-linked carbohydrate)
Subunits: monomer (1 * 70500, SDS-PAGE)
Molecular weight: 70000 Da (gel filtration); 70500 Da (1 * 70500, SDS-PAGE)
pH optimum: 6
pH stability: 6-9 (room temperature, 24 h, stable)

Asada, Y.; Watanabe, A.; Ohtsu, Y.; Kuwahara, M. Purification and characterization of an aryl-alcohol oxidase from the lignin-degrading basidiomycete Phanerochaete chrysosporium (1995), Biosci. Biotechnol. Biochem., 59, 1339-1341.
Organisms: Phanerodontia chrysosporium
Natural substrates and products: the enzyme is involved in lignin degradation
Substrates and products: 3,4-dimethoxybenzyl alcohol + O2 -> veratryl aldehyde + H2O2 (at 63% of the activity with 3-methoxybenzyl alcohol); 3,4-dimethoxybenzyl alcohol + O2 -> veratryl aldehyde + H2O2 (i.e. veratryl alcohol); 3-methoxybenzyl alcohol + O2 -> 3-methoxybenzaldehyde + H2O2; 4-hydroxy-3-methoxybenzyl alcohol + O2 -> 4-hydroxy-3-methoxybenzaldehyde + H2O2; 4-methoxybenzyl alcohol + O2 -> 4-methoxybenzaldehyde + H2O2 (15% of the activity with 3-methoxybenzyl alcohol); benzyl alcohol + O2 -> benzaldehyde + H2O2 (at 28% of the activity with 3-methoxybenzyl alcohol)
Cofactors: FAD
Inhibitors (-): HgCl2 (1 mM, 92% inhibition); PCMB (1 mM, 95% inhibition)
KM: 0.025 mM for Vanillyl alcohol
Specific activity: 1.64 µmol/min/mg
Source tissue: mycelium
Subunits: monomer (1 * 78000, SDS-PAGE)
Molecular weight: 78000 Da (gel filtration)
pH optimum: 6-7
Temperature optimum: 45 °C
pH stability: 5-8 (30°C, 15 min, stable)
Thermal stability: 35 °C (pH 6.0, 15 min, stable up to)

Guillen, F.; Martinez, A.T.; Martinez, M.J. Substrate specificity and properties of the aryl-alcohol oxidase from ligninolytic fungus Pleurotus eryngii (1992), Eur. J. Biochem., 209, 603-611.
Organisms: Pleurotus eryngii
Substrates and products: 2,4-dimethoxybenzyl alcohol + O2 -> 2,4-dimethoxybenzaldehyde + H2O2 (177.5% of the activity with benzyl alcohol); 2,4-hexadien-1-ol + O2 -> ? + H2O2 (531% of the activity with benzyl alcohol); 2-naphthalenemethanol + O2 -> 2-naphthaleneformaldehyde + H2O (745.7% of the activity with benzyl alcohol); 3,4-dimethoxybenzyl alcohol + O2 -> 3,4-dimethoxybenzaldehyde + H2O2 (326.1% of the activity with benzyl alcohol); 3-methoxybenzyl alcohol + O2 -> 3-methoxybenzaldehyde + H2O2 (as active as benzyl alcohol); 4-methoxybenzyl alcohol + O2 -> 4-methoxybenzaldehyde + H2O2 (571.4% of the activity with benzyl alcohol); benzyl alcohol + O2 -> benzaldehyde + H2O2; cinnamyl alcohol + O2 -> cinnamaldehyde + H2O2 (451.1% of the activity with benzyl alcohol)
Inhibitors (-): 3-Phenyl-1-propanol; phenol (competitive)
Ki: 1.92 mM for phenol (pH 6.0, 25°C); 4.48 mM for 3-Phenyl-1-propanol (pH 6.0, 25°C)
KM: 0.04 mM for 4-methoxybenzyl alcohol (pH 6.0, 25°C); 0.22 mM for 3-Methoxybenzyl alcohol (pH 6.0, 25°C); 0.41 mM for 3,4-dimethoxybenzyl alcohol (pH 6.0, 25°C); 0.79 mM for 2,4-Dimethoxybenzyl alcohol (pH 6.0, 25°C); 0.84 mM for benzyl alcohol (pH 6.0, 25°C)
Specific activity: 79.5 µmol/min/mg
Localisation: extracellular
Post-translational modification: glycoprotein (15% carbohydrate content)
Subunits: monomer (1 * 72600, SDS-PAGE)
Molecular weight: 66700 Da (gel filtration); 72600 Da (1 * 72600, SDS-PAGE)
Temperature optimum: 55 °C
pI: 3.9 (isoelectric focusing, pH-gradient: 2.5-5.0)
Thermal stability: 50 °C (30 min, stable up to); 60 °C (half-life: 5 min); 65 °C (5 min, total inactivation)

Brückmann, M.; Termonia, A.; Pasteels, J.M.; Hartmann, T. Characterization of an extracellular salicyl alcohol oxidase from larval defensive secretions of Chrysomela populi and Phratora vitellinae (Chrysomelina) (2002), Insect Biochem. Mol. Biol., 32, 1517-1523.
Organisms: Chrysomela populi, Phratora vitellinae
Substrates and products: 2-hydroxybenzyl alcohol + O2 -> 2-hydroxybenzaldehyde + H2O2 (i.e. salicyl alcohol) [Chrysomela populi, Phratora vitellinae]; 2-methoxybenzyl alcohol + O2 -> 2-methoxybenzylaldehyde + H2O (14% of the activity with 2-hydroxybenzyl alcohol) [Chrysomela populi]; 2-methoxybenzyl alcohol + O2 -> 2-methoxybenzaldehyde + H2O (23% of the activity with 2-hydroxybenzyl alcohol) [Phratora vitellinae]; 2-methylbenzyl alcohol + O2 -> 2-methylbenzylaldehyde + H2O (21% of the activity with 2-hydroxybenzyl alcohol) [Chrysomela populi]; 2-phenylethyl alcohol + O2 -> 2-phenylacetaldehyde + H2O (21% of the activity with 2-hydroxybenzyl alcohol) [Chrysomela populi]; less than 10% of the activity with 2-hydroxybenzyl alcohol: 2-methylbenzyl alcohol, 3-hydroxybenzyl alcohol. No activity with benzyl alcohol, 4-hydroxybenzyl alcohol, 3-methylbenzylalcohol, 4-methylbenzyl alcohol, 4-methoxybenzyl alcohol. Traces of activity with 8-hydroxygeraniol, 2-phenylethyl alcohol, 3-methoxybenzyl alcohol [Phratora vitellinae]; less than 10% of the activity with 2-hydroxybenzyl alcohol: 3-hydroxybenzyl alcohol, 3-methoxybenzyl alcohol. No activity with 4-hydroxybenzyl alcohol, 3-methylbenzylalcohol, 4-methylbenzyl alcohol, 4-methoxybenzyl alcohol. Traces of activity with 8-hydroxygeraniol [Chrysomela populi]
KM: 63 mM for 2-hydroxybenzyl alcohol (pH 6.0, 25°C) [Phratora vitellinae]; 132 mM for 2-hydroxybenzyl alcohol (pH 6.0, 25°C) [Chrysomela populi]
Localisation: extracellular [Chrysomela populi, Phratora vitellinae]
Source tissue: larva (defensive secretions of larva) [Phratora vitellinae]
Subunits: x * 80000, SDS-PAGE [Chrysomela populi]; tetramer (4 * 79000, SDS-PAGE) [Phratora vitellinae]
Molecular weight: 79000 Da (4 * 79000, SDS-PAGE) [Phratora vitellinae]; 80000 Da (x * 80000, SDS-PAGE) [Chrysomela populi]; 334000 Da (gel filtration) [Phratora vitellinae]
pI: 5.2 (isoelectric focusing, pH-gradient: 3-6) [Phratora vitellinae]; 5.4 (isoelectric focusing, pH-gradient: 3-6) [Chrysomela populi]
Names used: salicyl alcohol oxidase [Chrysomela populi, Phratora vitellinae]

Okamoto, K.; Yanase, H. Aryl alcohol oxidases from the white-rot basidiomycete Pleurotus ostreatus (2002), Mycoscience, 43, 391-395.
Organisms: Pleurotus ostreatus
Protein: isozymes AAO, AAo II, AAO III
Substrates and products: veratryl alcohol + O2 -> veratryl aldehyde + H2O2
Cofactors: FAD (isozymes I, II, III)
Specific activity: 41.5 µmol/min/mg (pH 6.0, 30°C, isozyme III); 60.2 µmol/min/mg (pH 6.0, 30°C, isozyme I); 63.6 µmol/min/mg (pH 6.0, 30°C, isozyme II)
Source tissue: culture filtrate
Subunits: monomer (1 * 72000, SDS-PAGE, isozymes i, II, III); N-terminal amino acid analysis, identical for isozymes i, II, III
Molecular weight: 70000 Da (gel filtration, isozymes i, II, III); 72000 Da (1 * 72000, SDS-PAGE, isozymes i, II, III)
pH optimum: 5 (isozymes I, II); 6 (isozyme III)
pI: 3.5 (isoelectric focussing, slight differences for isozymes I, II, III)
Names used: AAO

Kumar, A.K.; Goswami, P. Functional characterization of alcohol oxidases from Aspergillus terreus MTCC 6324 (2006), Appl. Microbiol. Biotechnol., 72, 906-911.
Organisms: Aspergillus terreus, Aspergillus terreus MTCC 6324
Natural substrates and products: benzyl alcohol + O2 -> benzaldehyde + H2O2 [Aspergillus terreus, Aspergillus terreus MTCC 6324]
Substrates and products: bifunctional enzyme showing aryl alcohol oxidase activity as well as secondary alcohol oxidase activity, EC 1.1.3.18, substrate specificity, overview [Aspergillus terreus, Aspergillus terreus MTCC 6324]
KM: 0.03 mM for benzyl alcohol (pH 8.0, 30°C) [Aspergillus terreus]
Specific activity: activity in n-hexadecane-grown cells [Aspergillus terreus]
Localisation: microsome [Aspergillus terreus]
Source tissue: culture condition:n-hexadecane-grown cell [Aspergillus terreus]
Molecular weight: 272000 Da (native PAGE) [Aspergillus terreus]
pH optimum: 8.5 [Aspergillus terreus]
Temperature optimum: 30 °C [Aspergillus terreus]
Thermal stability: 30 °C (highly decreased stability beyond 30°C) [Aspergillus terreus]
Purification: partially by microsome preparation [Aspergillus terreus]
Names used: aryl alcohol oxidase [Aspergillus terreus]; veratryl alcohol oxidase [Aspergillus terreus]

Ferreira, P.; Medina, M.; Guillen, F.; Martinez, M.J.; Van Berkel, W.J.; Martinez, A.T. Spectral and catalytic properties of aryl-alcohol oxidase, a fungal flavoenzyme acting on polyunsaturated alcohols (2005), Biochem. J., 389, 731-738.
Organisms: Pleurotus eryngii
Reaction and mechanism: an aromatic primary alcohol + O2 = an aromatic aldehyde + H2O2 (the enzyme catalyzes two half-reactions: oxidation of benzyl alcohol with FAD cofactor, and reduction of O2 with reduced cofactor FADH2, the enzyme does not thermodynamically stabilize a flavin semiquinone radical and forms no sulphite adduct)
Natural substrates and products: benzyl alcohol + O2 -> benzaldehyde + H2O2
Substrates and products: 2,4-hexadien-1-ol + O2 -> 2,4-hexadienal + H2O2 (high activity); 3-anisyl alcohol + O2 -> 3-anisyl aldehyde + H2O2; 3-chloro-4-anisyl alcohol + O2 -> 3-chloro-4-anisyl aldehyde + H2O2 (high activity); 3-chlorobenzyl alcohol + O2 -> 3-chlorobenzyl aldehyde + H2O2; 3-fluorobenzyl alcohol + O2 -> 3-fluorobenzyl aldehyde + H2O2 (low activity); 4-anisyl alcohol + O2 -> 4-anisyl aldehyde + H2O2 (best substrate); 4-chlorobenzyl alcohol + O2 -> 4-chlorobenzyl aldehyde + H2O2; 4-fluorobenzyl alcohol + O2 -> 4-fluorobenzyl aldehyde + H2O2; benzyl alcohol + O2 -> benzaldehyde + H2O2 (the enzyme catalyzes two half-reactions: oxidation of benzyl alcohol with FAD cofactor, and reduction of O2 with reduced cofactor FADH2, overview); cinnamyl alcohol + O2 -> cinnamyl aldehyde + H2O2; isovanillyl alcohol + O2 -> isovanillyl aldehyde + H2O2; 4-(hydroxymethyl)-benzoic acid is a poor substrate; veratryl alcohol + O2 -> veratryl aldehyde + H2O2
Cofactors: FAD (flavoenzyme, involved in the catalytic reaction)
Inhibitors (-): 3-Phenyl-1-propanol (competitive); 4-anisic acid (competitive); 4-methoxybenzylamine (uncompetitive, pH-dependent inhibition, best at pH 8.0); benzylmethyl ether (competitive); chavicol (competitive); phenol (competitive); Toluene (competitive)
Ki: inhibition kinetcis; 0.08 mM for 4-anisic acid (pH 6.0, 24°C); 0.11 mM for chavicol (pH 6.0, 24°C); 0.25 mM for 4-methoxybenzylamine (pH 8.0, 24°C); 0.75 mM for Toluene (pH 6.0, 24°C); 1.35 mM for benzylmethyl ether (pH 6.0, 24°C); 1.92 mM for phenol (pH 6.0, 24°C); 4.48 mM for 3-Phenyl-1-propanol (pH 6.0, 24°C)
KM: stopped-flow and steady-state kinetics; 0.014 mM for 3-chloro-4-anisyl alcohol (pH 6.0, 24°C); 0.027 mM for 4-anisyl alcohol (pH 6.0, 24°C); 0.094 mM for 2,4-hexadien-1-ol (pH 6.0, 24°C); 0.107 mM for 3-Chlorobenzyl alcohol (pH 6.0, 24°C); 0.132 mM for 4-Chlorobenzyl alcohol (pH 6.0, 24°C); 0.227 mM for 3-anisyl alcohol (pH 6.0, 24°C); 0.54 mM for veratryl alcohol (pH 6.0, 24°C); 0.553 mM for 4-fluorobenzyl alcohol (pH 6.0, 24°C); 0.554 mM for 3-fluorobenzyl alcohol (pH 6.0, 24°C); 0.632 mM for benzyl alcohol (pH 6.0, 24°C); 0.708 mM for cinnamyl alcohol (pH 6.0, 24°C); 0.831 mM for isovanillyl alcohol (pH 6.0, 24°C)
kcat: 6 s-1 for 3-fluorobenzyl alcohol (pH 6.0, 24°C); 15 s-1 for 3-anisyl alcohol (pH 6.0, 24°C); 22 s-1 for 3-Chlorobenzyl alcohol (pH 6.0, 24°C); 30 s-1 for benzyl alcohol (pH 6.0, 24°C); 32 s-1 for 4-fluorobenzyl alcohol (pH 6.0, 24°C); 46 s-1 for 3-chloro-4-anisyl alcohol (pH 6.0, 24°C); 51 s-1 for 4-Chlorobenzyl alcohol (pH 6.0, 24°C); 65 s-1 for cinnamyl alcohol (pH 6.0, 24°C); 114 s-1 for veratryl alcohol (pH 6.0, 24°C); 119 s-1 for 2,4-hexadien-1-ol (pH 6.0, 24°C); 127 s-1 for isovanillyl alcohol (pH 6.0, 24°C); 142 s-1 for 4-anisyl alcohol (pH 6.0, 24°C)
pH optimum: 6
pH range: 2-11
Temperature optimum: 24 °C (assay at)
Temperature range: 47 °C (90% of maximal activity within this range)
pH stability: 6-9 (very stable)
Cloning: expression in Emericella nidulans under control of the fungal alc promoter
Purification: recombinant enzyme from Emericella nidulans by gel filtration and anion exchange chromatography

Sampedro, I.; DAnnibale, A.; Ocampo, J.A.; Stazi, S.R.; Garcia-Romera, I. Solid-state cultures of Fusarium oxysporum transform aromatic components of olive-mill dry residue and reduce its phytotoxicity (2007), Biores. Technol., 98, 3547-3554.
Organisms: no activity in Fusarium oxysporum, no activity in Fusarium oxysporum BAFC 738
Source tissue: solid-state culture [no activity in Fusarium oxysporum]

D'Annibale, A.; Ricci, M.; Leonardi, V.; Quaratino, D.; Mincione, E.; Petruccioli, M. Degradation of aromatic hydrocarbons by white-rot fungi in a historically contaminated soil (2005), Biotechnol. Bioeng., 90, 723-731.
Organisms: no activity in Phanerochaete chrysosporium, no activity in Phanerochaete chrysosporium NRRL 6361, Pleurotus pulmonarius
Protein: white-rot fungi, strain CBS 664.97 [Pleurotus pulmonarius]
Natural substrates and products: 1,1'-binaphthalene + O2 -> ? (degradation, partial removal from soil) [Pleurotus pulmonarius]; 1,2,3,4,5-pentachlorobenzene + O2 -> ? (degradation, partial removal from soil) [Pleurotus pulmonarius]; 1,2,3,4-tetrachlorobenzene + O2 -> ? (degradation, complete removal from soil) [Pleurotus pulmonarius]; 1,2,4,5-tetrachlorobenzene + O2 -> ? (degradation, complete removal from soil) [Pleurotus pulmonarius]; 1,2-binaphthalene + O2 -> ? (degradation, partial removal from soil) [Pleurotus pulmonarius]; 1-(2-naphthalenylmethyl)-naphthalene + O2 -> ? (degradation, partial removal from soil) [Pleurotus pulmonarius]; 1-amino-9,10-anthracenedione + O2 -> ? (degradation, partial removal from soil) [Pleurotus pulmonarius]; 1-chloro-9,10-anthracenedione + O2 -> ? (degradation, partial removal from soil) [Pleurotus pulmonarius]; 2,4-dichloroaniline + O2 -> ? (degradation, complete removal from soil) [Pleurotus pulmonarius]; 2,6-dichloroaniline + O2 -> ? (degradation, complete removal from soil) [Pleurotus pulmonarius]; 7H-benz[DE]anthracen-7-one + O2 -> ? (degradation, partial removal from soil) [Pleurotus pulmonarius]; 9,10-anthracenedione + O2 -> ? (degradation, partial removal from soil) [Pleurotus pulmonarius]; diphenylether + O2 -> ? (degradation, complete removal from soil) [Pleurotus pulmonarius]; diphenylsulfone + O2 -> ? (degradation, partial removal from soil) [Pleurotus pulmonarius]; degradation of aromatic hydrocarbons by white-rot fungi in a historically contaminated soil, e.g. from chemical industrial sites, overview [Pleurotus pulmonarius]; N-phenyl-1-naphthalenamine + O2 -> ? (degradation, complete removal from soil) [Pleurotus pulmonarius]; naphthalene + O2 -> ? (degradation, complete removal from soil) [Pleurotus pulmonarius]
Substrates and products: 1,1'-binaphthalene + O2 -> ? (low activity) [Pleurotus pulmonarius]; 1,2,3,4,5-pentachlorobenzene + O2 -> ? (very low activity) [Pleurotus pulmonarius]; 1,2,3,4-tetrachlorobenzene + O2 -> ? (high activity) [Pleurotus pulmonarius]; 1,2,4,5-tetrachlorobenzene + O2 -> ? (high activity) [Pleurotus pulmonarius]; 1,2-binaphthalene + O2 -> ? (low activity) [Pleurotus pulmonarius]; 1-(2-naphthalenylmethyl)-naphthalene + O2 -> ? [Pleurotus pulmonarius]; 1-amino-9,10-anthracenedione + O2 -> ? (lower activity) [Pleurotus pulmonarius]; 1-chloro-9,10-anthracenedione + O2 -> ? (very low activity) [Pleurotus pulmonarius]; 2,4-dichloroaniline + O2 -> ? (high activity) [Pleurotus pulmonarius]; 2,6-dichloroaniline + O2 -> ? (high activity) [Pleurotus pulmonarius]; 7H-benz[DE]anthracen-7-one + O2 -> ? (low activity) [Pleurotus pulmonarius]; 9,10-anthracenedione + O2 -> ? (low activity) [Pleurotus pulmonarius]; diphenylether + O2 -> ? (high activity) [Pleurotus pulmonarius]; diphenylsulfone + O2 -> ? (low activity) [Pleurotus pulmonarius]; substrate specificity, lignin-modifying enzyme [Pleurotus pulmonarius]; N-phenyl-1-naphthalenamine + O2 -> ? (high activity) [Pleurotus pulmonarius]; naphthalene + O2 -> ? (high activity) [Pleurotus pulmonarius]
Specific activity: 0.66 µmol/min/mg (soil-extracted extracellular enzyme) [Pleurotus pulmonarius]
Localisation: extracellular (secreted to soil) [Pleurotus pulmonarius]
Application: environmental protection (the enzyme in white-rot fungi is useful in degradation of aromatic hydrocarbons in a historically contaminated soil) [Pleurotus pulmonarius]

Kabe, Y.; Osawa, T.; Ishihara, A.; Kabe, T. Decolorization of coal humic acid by extracellular enzymes produced by white-rot fungi (2005), Coal Prep., 25, 211-220.
Organisms: Pleurotus pulmonarius
Protein: white-rot fungus
Natural substrates and products: decolorization of coal humic acid by the extracellular enzyme produced by white-rot fungi, low activity, overview
Substrates and products: anisyl alcohol + O2 -> anisyl aldehyde + H2O2
Localisation: extracellular
Source tissue: culture condition, overview
Names used: arylalcohol oxidase

Ferreira, P.; Ruiz-Duenas, F.J.; Martinez, M.J.; van Berkel, W.J.; Martinez, A.T. Site-directed mutagenesis of selected residues at the active site of aryl-alcohol oxidase, an H2O2-producing ligninolytic enzyme (2006), FEBS J., 273, 4878-4888.
Organisms: Pleurotus eryngii
Reaction and mechanism: an aromatic primary alcohol + O2 = an aromatic aldehyde + H2O2 (the enzyme catalyzes two half-reactions: oxidation of benzyl alcohol with FAD cofactor, and reduction of O2 with reduced cofactor FADH2, active site structure, Tyr92, Phe501, His502 and His546 are strictly required for activity, Tyr78 is not involved in catalysis, while Leu315 might be important)
Substrates and products: 2,4-hexadien-1-ol + O2 -> 2,4-hexadienal + H2O2; 2-naphthalenemethanol + O2 -> ?; 3-anisyl alcohol + O2 -> 3-anisyl aldehyde + H2O2; 4-anisyl alcohol + O2 -> 4-anisyl aldehyde + H2O2; benzyl alcohol + O2 -> benzaldehyde + H2O2; cinnamyl alcohol + O2 -> cinnamyl aldehyde + H2O2; an H2O2-producing ligninolytic enzyme, molecular docking study of substrates, overview; veratryl alcohol + O2 -> veratryl aldehyde + H2O2
Cofactors: FAD (required for activity)
KM: 0.015 mM for 4-anisyl alcohol (pH 6.0, 24°C, mutant F501Y); 0.026 mM for 4-anisyl alcohol (pH 6.0, 24°C, mutant F501A); 0.027 mM for 4-anisyl alcohol (pH 6.0, 24°C, wild-type enzyme); 0.039 mM for 4-anisyl alcohol (pH 6.0, 24°C, mutant Y92F); 0.04 mM for 4-anisyl alcohol (pH 6.0, 24°C, mutant L315A); 0.053 mM for 4-anisyl alcohol (pH 6.0, 24°C, mutant Y78A); 0.081 mM for 2,4-hexadien-1-ol (pH 6.0, 24°C, mutant F501Y); 0.094 mM for 2,4-hexadien-1-ol (pH 6.0, 24°C, wild-type enzyme); 0.113 mM for 2,4-hexadien-1-ol (pH 6.0, 24°C, mutant Y92F); 0.114 mM for 2,4-hexadien-1-ol (pH 6.0, 24°C, mutant L315A); 0.168 mM for 2,4-hexadien-1-ol (pH 6.0, 24°C, mutant Y78A); 0.211 mM for 3-anisyl alcohol (pH 6.0, 24°C, mutant L315A); 0.215 mM for 3-anisyl alcohol (pH 6.0, 24°C, mutant F501Y); 0.227 mM for 3-anisyl alcohol (pH 6.0, 24°C, wild-type enzyme); 0.263 mM for 2,4-hexadien-1-ol (pH 6.0, 24°C, mutant F501A); 0.293 mM for 3-anisyl alcohol (pH 6.0, 24°C, mutant Y78A); 0.301 mM for 3-anisyl alcohol (pH 6.0, 24°C, mutant Y92F); 0.317 mM for veratryl alcohol (pH 6.0, 24°C, mutant F501Y); 0.38 mM for veratryl alcohol (pH 6.0, 24°C, mutant F501A); 0.46 mM for veratryl alcohol (pH 6.0, 24°C, mutant Y92F); 0.49-2 mM for veratryl alcohol (pH 6.0, 24°C, mutant Y78A); 0.54 mM for veratryl alcohol (pH 6.0, 24°C, wild-type enzyme); 0.614 mM for benzyl alcohol (pH 6.0, 24°C, mutant F501Y); 0.632 mM for benzyl alcohol (pH 6.0, 24°C, wild-type enzyme); 0.639 mM for benzyl alcohol (pH 6.0, 24°C, mutant Y78A); 0.719 mM for benzyl alcohol (pH 6.0, 24°C, mutant L315A); 0.734 mM for 3-anisyl alcohol (pH 6.0, 24°C, mutant F501A); 0.844 mM for veratryl alcohol (pH 6.0, 24°C, mutant L315A); 0.985 mM for benzyl alcohol (pH 6.0, 24°C, mutant Y92F); 2.5-5 mM for benzyl alcohol (pH 6.0, 24°C, mutant F501A)
kcat: 1 s-1 for benzyl alcohol (pH 6.0, 24°C, mutant F501A); 1 s-1 for 2,4-hexadien-1-ol (pH 6.0, 24°C, mutant F501A); 1 s-1 for 3-anisyl alcohol (pH 6.0, 24°C, mutant F501A); 3 s-1 for veratryl alcohol (pH 6.0, 24°C, mutant F501A); 3 s-1 for 4-anisyl alcohol (pH 6.0, 24°C, mutant F501A); 8 s-1 for 3-anisyl alcohol (pH 6.0, 24°C, mutant Y78A); 12 s-1 for 3-anisyl alcohol (pH 6.0, 24°C, mutant L315A); 15 s-1 for 3-anisyl alcohol (pH 6.0, 24°C, wild-type enzyme); 17 s-1 for 3-anisyl alcohol (pH 6.0, 24°C, mutant F501Y); 19 s-1 for benzyl alcohol (pH 6.0, 24°C, mutant L315A); 25 s-1 for benzyl alcohol (pH 6.0, 24°C, mutant Y78A); 26 s-1 for 3-anisyl alcohol (pH 6.0, 24°C, mutant Y92F); 27 s-1 for benzyl alcohol (pH 6.0, 24°C, mutant F501Y); 30 s-1 for benzyl alcohol (pH 6.0, 24°C, wild-type enzyme); 33 s-1 for benzyl alcohol (pH 6.0, 24°C, mutant Y92F); 56 s-1 for 2,4-hexadien-1-ol (pH 6.0, 24°C, mutant L315A); 60 s-1 for 4-anisyl alcohol (pH 6.0, 24°C, mutant L315A); 76 s-1 for veratryl alcohol (pH 6.0, 24°C, mutant L315A); 83 s-1 for veratryl alcohol (pH 6.0, 24°C, mutant Y78A); 86 s-1 for veratryl alcohol (pH 6.0, 24°C, mutant F501Y); 90 s-1 for 4-anisyl alcohol (pH 6.0, 24°C, mutant Y78A); 110 s-1 for 2,4-hexadien-1-ol (pH 6.0, 24°C, mutant F501Y); 111 s-1 for 4-anisyl alcohol (pH 6.0, 24°C, mutant F501Y); 114 s-1 for veratryl alcohol (pH 6.0, 24°C, wild-type enzyme); 116 s-1 for veratryl alcohol (pH 6.0, 24°C, mutant Y92F); 119 s-1 for 2,4-hexadien-1-ol (pH 6.0, 24°C, wild-type enzyme); 139 s-1 for 4-anisyl alcohol (pH 6.0, 24°C, mutant Y92F); 142 s-1 for 4-anisyl alcohol (pH 6.0, 24°C, wild-type enzyme); 177 s-1 for 2,4-hexadien-1-ol (pH 6.0, 24°C, mutant Y78A); 206 s-1 for 2,4-hexadien-1-ol (pH 6.0, 24°C, mutant Y92F)
Specific activity: activity of wild-type an dmutant enzymes
Variants: F501A (site-directed mutagenesis, the mutant shows reduced activity compared to the wild-type enzyme); F501Y (site-directed mutagenesis, the mutant shows activity similar to the wild-type enzyme); H502L (site-directed mutagenesis, inactive mutant); H502R (site-directed mutagenesis, the mutant shows highly reduced activity compared to the wild-type enzyme); H502S (site-directed mutagenesis, inactive mutant); H546L (site-directed mutagenesis, inactive mutant); H546R (site-directed mutagenesis, the mutant shows highly reduced activity compared to the wild-type enzyme); H546S (site-directed mutagenesis, inactive mutant); L315A (site-directed mutagenesis, the mutant shows reduced activity compared to the wild-type enzyme); Y78A (site-directed mutagenesis, the mutant shows activity similar to the wild-type enzyme); Y92A (site-directed mutagenesis, inactive mutant); Y92F (site-directed mutagenesis, the mutant shows activity similar to the wild-type enzyme)
Subunits: x * 70000, SDS-PAGE
Molecular weight: 70000 Da (x * 70000, SDS-PAGE)
pH optimum: 6 (assay at)
Temperature optimum: 24 °C (assay at)
Cloning: expression of wild-type and mutant enzymes in Emericella nidulans under control of the inducible fungal alc promoter